Curated chemical-gene interactions, Comparative Toxicogenomics Database
Organism: Rattus norvegicus

Interactions in context:
- the compound inhibits the reaction [Cyclosporine results in increased expression of FLT1 mRNA] (PMID 12110003)
- the compound inhibits the reaction [Rotenone results in decreased expression of NEFL mRNA] (PMID 31969611)
- the compound inhibits the reaction [Tacrolimus results in increased expression of REN protein] (PMID 7533848)

Compound: nilvadipine (MeSH C035100)
